L-methionine biosynthesis via salvage pathway in Staphylococcus aureus (strain MSSA476)

Class: Amino-acid biosynthesis

Sub-pathway: S-methyl-5-thio-alpha-D-ribose 1-phosphate from S-methyl-5'-thioadenosine (hydrolase route)
Step 1 of 2: 5'-methylthioadenosine/S-adenosylhomocysteine nucleosidase, gene mtnN (SAS1536), UniProt Q6G8W9, EC 3.2.2.9
  S-adenosyl-L-homocysteine + H2O = S-(5-deoxy-D-ribos-5-yl)-L-homocysteine + adenine [RHEA:17805]
  S-methyl-5'-thioadenosine + H2O = 5-(methylsulfanyl)-D-ribose + adenine [RHEA:13617]
  5'-deoxyadenosine + H2O => 5-deoxy-D-ribose + adenine [RHEA:29859]
  Evidence for the pathway: by sequence model
